Organism: Homo sapiens
Modification: phosphorylation

Substrates and sites (the sources may list a subunit or partner of the modifying enzyme):
1. ADD1: Ser726 [PhosphoSite]; Ser757 [HPRD, PhosphoSite, phosphoELM]
2. ADD2: Ser713 [HPRD, PhosphoSite, phosphoELM]
3. ADD3: Ser693 [HPRD, PhosphoSite, phosphoELM]
4. ANKRD12: Ser76 [PhosphoSite]
5. ARHGEF2: Ser172 [HPRD, PhosphoSite]
6. ASF1A: Ser166 [PhosphoSite, SIGNOR, Sparser; PMID 33503415]
7. AURKB: Ser331 [PhosphoSite, RLIMS-P, SIGNOR; PMID 17276342, 22024163, 23321637]
8. BAZ1A: Ser1320 [HPRD, PhosphoSite]
9. BLM: Thr182 [PhosphoSite, SIGNOR; PMID 26028025]; Ser502 [PhosphoSite, REACH, Sparser; PMID 25015292, 25906194, 33777104]; Ser539 [HPRD, PhosphoSite]; Ser646 [PhosphoSite, REACH, SIGNOR, Sparser; PMID 20719863, 21050475]
10. BRCA1: Ser988 [HPRD, PhosphoSite, phosphoELM]
11. BRCA2: Thr3387 [REACH, RLIMS-P, Reactome, Sparser, dbPTM; PMID 22743550, 24627786, 26610585, 18317453]
12. BUD13: Ser18 [HPRD, PhosphoSite]
13. CAAP1: Ser203 [HPRD, PhosphoSite, phosphoELM]
14. CAMSAP2: Ser453 [HPRD, PhosphoSite]; Ser464 [PhosphoSite]
15. CCDC6: Ser240 [HPRD, PhosphoSite, phosphoELM]; Ser244 [HPRD, PhosphoSite, phosphoELM]
16. CDC25A: Ser76 [HPRD, KEA, PhosphoSite, REACH, RLIMS-P, SIGNOR, Sparser, dbPTM, phosphoELM; PMID 12110582, 12759351, 14681206, 16682204, 18167338, 18480045, 19075565, 20068082, 20798862, 20860841, 21252624, 21376736, 22040655, 22263797, 22353182, 22655267, 24503238, 25936524, 27038604, 27213455, 27908669, 29435105, 29725502, 32764536]; Ser124 [HPRD, KEA, NCI-PID, PhosphoSite, REACH, RLIMS-P, Reactome, SIGNOR, Sparser, dbPTM, phosphoELM; PMID 12399544, 11298456, 12676583, 12759351, 15736430, 16488126, 16682204, 19075565, 20068082, 20860841, 21376736, 27493659, 30266203, 14681206]; Ser178 [HPRD, KEA, NCI-PID, PhosphoSite, REACH, SIGNOR, Sparser, dbPTM, phosphoELM; PMID 12676583, 14559997, 12399544, 16697662, 19075565, 20068082, 20860841, 23335075, 27038604, 28150240, 28951130, 33793048, 12759351]; Ser239 [HPRD, KEA; PMID 12676583]; Ser253 [HPRD, KEA; PMID 12676583]; Ser279 [HPRD, KEA, NCI-PID, PhosphoSite, REACH, SIGNOR, Sparser, dbPTM, phosphoELM; PMID 12676583, 12399544, 19075565, 20068082, 20860841]; Ser293 [HPRD, KEA, NCI-PID, PhosphoSite, REACH, SIGNOR, Sparser, dbPTM, phosphoELM; PMID 12676583, 12399544, 19075565, 20068082, 20860841]; Thr467 [KEA; PMID 14559997]; Thr507 [KEA, PhosphoSite, REACH, SIGNOR, Sparser, dbPTM, phosphoELM; PMID 14559997, 16697662, 17030123, 18167338, 19075565, 20068082, 21148633, 23335075, 27038604, 27493659, 28150240, 28951130, 33793048]
17. CDC25B: Ser230 [KEA, PhosphoSite, REACH, RLIMS-P, SIGNOR, Sparser, phosphoELM; PMID 17003105, 21091437, 27038604]; Ser563 [KEA, PhosphoSite, REACH, Sparser; PMID 17003105, 27038604]
18. CDC25C: Ser216 [HPRD, KEA, NCI-PID, PhosphoSite, REACH, RLIMS-P, Reactome, SIGNOR, Sparser, dbPTM, phosphoELM; PMID 10557092, 11333986, 11551930, 20068231, 9278512, 9543386, 10681541, 9278511, 10209160, 10214922, 10391675, 10567715, 10676638, 11027648, 11240139, 11741534, 11790561, 12399544, 12505356, 12742231, 14681223, 15282313, 15736430, 16488126, 17097061, 17287122, 17634129, 18321553, 19401701, 20068082, 20700484, 20716119, 20860841, 21035467, 21152443, 22842784, 23748345, 23874958, 23880065, 24079846, 24503238, 24505404, 24525428, 24906315, 24922656, 25512053, 26485758, 26542114, 27038604, 27252650, 27603133, 28396830, 28442587, 28961555, 29071385, 29425806, 29774099, 30400903, 31258731, 31881805, 31930279, 32393310, 32518522, 33320980, 33953335, 35017636, 9585407, 9659898, 9744884, 9810229, 9889122, 9914179, 15150265, 15629715]
19. CDK1: Ser208 [PhosphoSite]
20. CDK13: Ser437 [HPRD, PhosphoSite, phosphoELM]
21. CDKN1A: Thr145 [RLIMS-P, SIGNOR, Sparser; PMID 25486478]; Ser146 [SIGNOR, Sparser; PMID 25486478]
22. CEP170B: Ser655 [HPRD, PhosphoSite, phosphoELM]
23. CHD7: Thr1227 [PhosphoSite]
24. [this protein]: Ser291 [PhosphoSite]; Ser296 [HPRD, PhosphoSite, REACH, RLIMS-P, SIGNOR, phosphoELM; PMID 15707391, 18231106, 20053681, 20053762, 21289283, 21937510, 22111927, 22357623, 23068608, 23082860, 23597309, 24753408, 24913641, 24996846, 25104095, 25217585, 25301724, 25884494, 26271993, 26295308, 26437226, 26542114, 26595527, 26867682, 27556692, 27775084, 27829224, 28042876, 28396830]; Ser316 [PhosphoSite]; Thr378 [PhosphoSite]; Thr382 [PhosphoSite]
25. CHEK2: Thr68 [HPRD, PhosphoSite, REACH, phosphoELM; PMID 26516160]; Thr426 [HPRD, PhosphoSite, phosphoELM]; Thr430 [HPRD, PhosphoSite, phosphoELM]; Ser559 [HPRD, PhosphoSite, phosphoELM]
26. CHTOP: Thr212 [PhosphoSite]; Thr213 [PhosphoSite]
27. CLSPN: Thr916 [HPRD, KEA, PhosphoSite, REACH, RLIMS-P, SIGNOR, Sparser, dbPTM; PMID 16963448, 21680713, 22655267]
28. CSNK2B: Thr213 [HPRD, KEA, PhosphoSite; PMID 15225637]
29. CTR9: Ser1081 [HPRD, PhosphoSite]
30. CTTN: Ser298 [PhosphoSite]
31. CWC25: Ser337 [HPRD, PhosphoSite, phosphoELM]
32. DDX19A: Ser92 [PhosphoSite]
33. DDX19B: Ser93 [PhosphoSite, REACH; PMID 33205304]
34. DDX24: Ser82 [HPRD, PhosphoSite, phosphoELM]
35. DRG2: Ser72 [PhosphoSite]
36. E2F1: Ser364 [HPRD, PhosphoSite, phosphoELM]
37. E2F3: Ser124 [PhosphoSite, SIGNOR; PMID 19917728]
38. E2F6: Ser12 [PhosphoSite, REACH, Reactome, SIGNOR, Sparser; PMID 23954429]; Ser52 [PhosphoSite, SIGNOR; PMID 23954429]
39. EBNA1BP2: Thr182 [PhosphoSite]
40. EML3: Ser176 [HPRD, PhosphoSite, phosphoELM]
41. EPRS1: Ser910 [PhosphoSite]
42. ERRFI1: Ser251 [PhosphoSite, REACH, RLIMS-P, SIGNOR, Sparser; PMID 22505024]; Ser302 [PhosphoSite]
43. EXO1: Ser746 [PhosphoSite, Sparser; PMID 31053472]
44. FANCD2: Ser331 [PhosphoSite, REACH, SIGNOR; PMID 19861535, 22057367]
45. FANCE: Thr346 [NCI-PID, PhosphoSite, REACH, SIGNOR, Sparser, dbPTM; PMID 17296736, 18995830, 19061902, 19473886, 27094386]; Ser374 [NCI-PID, PhosphoSite, REACH, SIGNOR, Sparser, dbPTM; PMID 17296736, 19061902, 27094386]
46. FEN1: Thr195 [HPRD, PhosphoSite]
47. FYTTD1: Thr205 [PhosphoSite]
48. GOLGA4: Ser71 [PhosphoSite]; Ser93 [HPRD, PhosphoSite, phosphoELM]
49. GTF3C1: Ser667 [PhosphoSite]
50. H3-3B: Thr12 [SIGNOR; PMID 18243098]; Ser32 [PhosphoSite]
51. H3C3: Thr12 [PhosphoSite, dbPTM; PMID 12560483, 18066052, 18243098]
52. HCK: Tyr411 [PhosphoSite]
53. HDLBP: Thr8 [PhosphoSite]
54. HIVEP1: Ser1749 [HPRD, PhosphoSite]
55. HNRNPA2B1: Thr159 [PhosphoSite]
56. HNRNPM: Ser432 [HPRD, PhosphoSite]
57. IDI1: Ser55 [PhosphoSite]; Ser112 [PhosphoSite]
58. INF2: Ser574 [PhosphoSite]
59. ING1: Ser126 [PhosphoSite]; Ser269 [HPRD, PhosphoSite]
60. KIFC1: Ser26 [PhosphoSite]
61. KPNA1: Ser18 [PhosphoSite]
62. KPNA2: Ser54 [HPRD, PhosphoSite]
63. LAMC1: Thr258 [PhosphoSite]
64. LATS2: Ser408 [PhosphoSite]; Ser835 [PhosphoSite, REACH, RLIMS-P, Sparser; PMID 23886938]
65. LIG1: Ser76 [HPRD, PhosphoSite, phosphoELM]
66. LMNA: Ser307 [PhosphoSite]
67. LMO7: Ser1225 [HPRD, PhosphoSite, phosphoELM]; Ser1510 [PhosphoSite]
68. MAD2L1: Ser185 [PhosphoSite, REACH; PMID 32914523]; Thr187 [PhosphoSite, REACH; PMID 32914523]
69. MAP2K1: Thr55 [PhosphoSite]
70. MAP2K2: Thr59 [PhosphoSite]
71. MAP4: Thr521 [SIGNOR; PMID 36991467]; Thr925 [HPRD, PhosphoSite, phosphoELM]
72. MAPT: Ser262 [PhosphoSite]; Ser597 [HPRD, PhosphoSite, phosphoELM]
73. MATR3: Ser4 [HPRD, PhosphoSite]; Thr150 [PhosphoSite]; Ser195 [HPRD, PhosphoSite, phosphoELM]
74. MCM3: Ser160 [PhosphoSite]
75. MCM4: Ser54 [HPRD, KEA, PhosphoSite, phosphoELM; PMID 12714602, 16517729, 16519687]
76. MCM5: Thr633 [PhosphoSite]
77. MDC1: Thr523 [HPRD, PhosphoSite, phosphoELM]
78. MDM4: Ser342 [HPRD, KEA, PhosphoSite, SIGNOR; PMID 16163388]; Ser367 [HPRD, KEA, NCI-PID, PhosphoSite, REACH, RLIMS-P, Reactome, SIGNOR, Sparser, dbPTM; PMID 16163388, 16511560, 17110929, 16511572, 18356162, 19573810, 20860841, 23002429, 28690977, 30689920, 33322746]
79. MED1: Thr704 [PhosphoSite]
80. MINK1: Thr280 [PhosphoSite]
81. MKI67: Thr1764 [HPRD, PhosphoSite, phosphoELM]
82. MYBBP1A: Ser1310 [HPRD, PhosphoSite, phosphoELM]
83. MYCBP2: Ser3478 [HPRD, PhosphoSite, phosphoELM]
84. NCBP3: Ser100 [PhosphoSite]
85. NEK11: Ser273 [PhosphoSite, REACH, SIGNOR, dbPTM; PMID 19734889, 22655267, 20090422]
86. NFKB1: Ser328 [PhosphoSite, SIGNOR; PMID 22152481]; Ser329 [PhosphoSite]
87. NHS: Thr380 [HPRD, PhosphoSite, phosphoELM]; Thr401 [PhosphoSite]
88. NUP153: Ser297 [PhosphoSite]; Ser330 [HPRD, PhosphoSite, phosphoELM]
89. OGT: Ser20 [HPRD, PhosphoSite, REACH, RLIMS-P, phosphoELM; PMID 29021254, 30105004]
90. OSBPL11: Ser189 [HPRD, PhosphoSite, phosphoELM]
91. PABIR1: Ser37 [PhosphoSite, SIGNOR; PMID 33108758]
92. PHF2: Ser929 [PhosphoSite]
93. PHF8: Ser904 [PhosphoSite]
94. PLK1: Ser137 [PhosphoSite, REACH, SIGNOR; PMID 34197606]; Thr210 [PhosphoSite, REACH, SIGNOR, Sparser; PMID 29976560, 34197606]; Ser529 [SIGNOR; PMID 37596441]; Thr539 [SIGNOR; PMID 37596441]
95. PLRG1: Ser119 [HPRD, PhosphoSite]
96. POLDIP3: Ser63 [HPRD, PhosphoSite]
97. POP4: Ser10 [HPRD, PhosphoSite, phosphoELM]
98. PPME1: Ser15 [HPRD, PhosphoSite, phosphoELM]
99. PPP1R12A: Ser20 [REACH, SIGNOR; PMID 29262732]
100. PPP2R5D: Ser60 [KEA, PhosphoSite; PMID 17110335]
101. PROSER2: Ser43 [HPRD, PhosphoSite, phosphoELM]
102. PRPF3: Ser161 [HPRD, PhosphoSite]
103. PRR5: Ser240 [PhosphoSite]; Ser263 [PhosphoSite]
104. PRRC2B: Ser166 [HPRD, PhosphoSite, phosphoELM]
105. PRRC2C: Ser661 [PhosphoSite]
106. RACGAP1: Ser203 [HPRD, PhosphoSite, phosphoELM]
107. RAD51: Thr309 [HPRD, KEA, NCI-PID, PhosphoSite, REACH, RLIMS-P, Reactome, SIGNOR, Sparser, dbPTM; PMID 15665856, 18317453, 19473886, 22705496, 22730303, 24204313, 24238855, 24847116, 25852742, 25909291, 26610585, 27685627, 28571978, 29977027, 30554948, 30909596, 33498235, 34197606]; Thr310 [HPRD, PhosphoSite, phosphoELM]
108. RALY: Thr160 [PhosphoSite]
109. RANBP2: Thr1098 [PhosphoSite]
110. RASSF1: Thr38 [PhosphoSite]; Thr43 [PhosphoSite]; Ser184 [PhosphoSite]; Ser188 [PhosphoSite, REACH, RLIMS-P, SIGNOR, Sparser; PMID 24197116]
111. RAVER1: Ser700 [PhosphoSite]
112. RB1: Ser612 [HPRD, PhosphoSite, REACH, SIGNOR, dbPTM, phosphoELM; PMID 17380128, 18650841, 24466208]
113. RBM14: Ser618 [HPRD, PhosphoSite, phosphoELM]; Ser627 [HPRD, PhosphoSite]; Thr629 [HPRD, PhosphoSite]
114. RBM26: Thr812 [PhosphoSite]; Thr839 [PhosphoSite]
115. RBM42: Ser406 [PhosphoSite]
116. RELA: Thr505 [PhosphoSite, REACH, RLIMS-P, Sparser, dbPTM; PMID 15775976, 15970704, 21062982, 21872579, 26853469, 27153093]
117. RHOB: Thr173 [REACH, SIGNOR; PMID 30297842]; Thr175 [REACH, SIGNOR; PMID 30297842]
118. RIF1: Ser2205 [HPRD, PhosphoSite, Sparser, phosphoELM; PMID 31209037]
119. RPL13: Thr170 [PhosphoSite]
120. RPL19: Ser12 [HPRD, PhosphoSite]; Thr56 [PhosphoSite]
121. RRP12: Ser1049 [HPRD, PhosphoSite, phosphoELM]
122. SCAF11: Ser1127 [HPRD, PhosphoSite, phosphoELM]
123. SENP2: Ser344 [PhosphoSite]
124. SEPTIN7: Thr227 [PhosphoSite]; Thr228 [PhosphoSite]
125. SETMAR: Ser508 [PhosphoSite, REACH, SIGNOR, Sparser; PMID 25024738]
126. SIN3A: Thr434 [PhosphoSite]
127. SLTM: Ser748 [HPRD, PhosphoSite]; Ser815 [HPRD, PhosphoSite]
128. SNCB: Tyr127 [PhosphoSite, SIGNOR; PMID 21699177]
129. SPEN: Thr1059 [PhosphoSite]
130. SRC: Ser51 [PhosphoSite, REACH, SIGNOR, Sparser; PMID 29954829]; Tyr419 [PhosphoSite]; Tyr530 [PhosphoSite]
131. SRRM2: Ser1497 [HPRD, PhosphoSite, phosphoELM]; Ser1499 [HPRD, PhosphoSite, phosphoELM]; Thr2252 [HPRD, PhosphoSite]; Ser2280 [PhosphoSite]; Ser2388 [HPRD, PhosphoSite]
132. SSBP1: Ser67 [PhosphoSite]
133. STK4: Thr340 [HPRD, PhosphoSite]
134. SYK: Ser295 [PhosphoSite, REACH, SIGNOR, Sparser; PMID 22585575, 25447675, 27381982]
135. TBC1D4: Ser485 [PhosphoSite]; Ser588 [HPRD, PhosphoSite, phosphoELM]
136. TFDP1: Ser23 [HPRD, PhosphoSite, phosphoELM]
137. TICRR: Ser865 [PhosphoSite]; Ser1045 [HPRD, PhosphoSite]; Ser1894 [PhosphoSite]; Thr1898 [PhosphoSite]
138. TLK1: Ser679 [PhosphoSite]; Ser743 [HPRD, KEA, PhosphoSite, SIGNOR, phosphoELM; PMID 12660173, 12955071, 18669648, 20068231]; Ser764 [KEA; PMID 12660173, 12955071]
139. TLK2: Ser664 [PhosphoSite]; Ser686 [PhosphoSite]; Ser750 [SIGNOR; PMID 12955071]
140. TNK1: Ser502 [HPRD, PhosphoSite, phosphoELM]
141. TP53: Ser15 [HPRD, KEA, PhosphoSite, REACH, SIGNOR, Sparser, phosphoELM; PMID 10673501, 11551930, 11709713, 9765199, 15279786, 15659650, 20413215, 21748595, 23296650, 23852422, 27286446, 29963241, 32660118]; Thr18 [HPRD, PhosphoSite, REACH, SIGNOR, phosphoELM; PMID 15279786, 15659650]; Ser20 [HPRD, KEA, NCI-PID, PhosphoSite, REACH, RLIMS-P, Reactome, SIGNOR, Sparser, phosphoELM; PMID 10673501, 11551930, 11709713, 10801407, 11223026, 15279786, 15467443, 15659650, 15865930, 16893723, 17118344, 17339337, 18778462, 19473886, 19929178, 20526329, 20860841, 20950777, 21197464, 21593792, 22891162, 23892398, 25823026, 27286446, 28140789, 29963241, 32660118, 33924934]; Ser37 [HPRD, KEA, PhosphoSite, SIGNOR, phosphoELM; PMID 10673501, 11709713, 15659650]; Ser366 [REACH, SIGNOR; PMID 15659650, 19933256]; Ser378 [HPRD, PhosphoSite, REACH, SIGNOR, phosphoELM; PMID 15659650, 19933256]; Thr387 [PhosphoSite, REACH, SIGNOR; PMID 15659650, 19933256, 25545885]
142. TP53BP1: Ser1678 [PhosphoSite]; Ser1683 [HPRD, PhosphoSite, phosphoELM]
143. TP73: Ser47 [KEA, NCI-PID, PhosphoSite, REACH, SIGNOR, Sparser, phosphoELM; PMID 14585975, 22084676, 23508805]
144. TRIM28: Ser473 [HPRD, PhosphoSite, REACH, RLIMS-P, Sparser, phosphoELM; PMID 21851590, 22496453, 22715096, 23109886, 23219173, 33665206]
145. TRIP12: Ser1078 [PhosphoSite]
146. UIMC1: Ser627 [HPRD, PhosphoSite, phosphoELM]
147. WIZ: Ser272 [HPRD, PhosphoSite]; Ser1129 [PhosphoSite]
148. XRCC6: Ser477 [PhosphoSite]
149. YBX1: Thr80 [PhosphoSite]
150. YBX2: Thr115 [PhosphoSite]
151. YBX3: Thr112 [PhosphoSite]
152. ZBTB11: Ser511 [PhosphoSite]; Ser537 [PhosphoSite]
153. ZC3HC1: Thr84 [PhosphoSite]
154. ZNF395: Ser447 [HPRD, PhosphoSite]
155. ZNF638: Ser375 [PhosphoSite]

Enzyme: CHEK1
Protein name: Serine/threonine-protein kinase Chk1